Organism: Roseobacter denitrificans (strain ATCC 33942 / OCh 114) (Erythrobacter sp. (strain OCh 114)) (Roseobacter denitrificans)

Sub-pathway: L-histidine from 5-phospho-alpha-D-ribose 1-diphosphate
Step 2 of 9: Phosphoribosyl-ATP pyrophosphatase, gene hisE (RD1_3562), UniProt Q162Q0, EC 3.6.1.31
  1-(5-phospho-beta-D-ribosyl)-ATP + H2O = 1-(5-phospho-beta-D-ribosyl)-5'-AMP + diphosphate + H(+) [RHEA:22828]
  Location: Cytoplasm
  Evidence for the pathway: by sequence model
Step 3 of 9: Phosphoribosyl-AMP cyclohydrolase, gene hisI (RD1_2607), UniProt Q166D6, EC 3.5.4.19
  1-(5-phospho-beta-D-ribosyl)-5'-AMP + H2O = 1-(5-phospho-beta-D-ribosyl)-5-[(5-phospho-beta-D-ribosylamino)methylideneamino]imidazole-4-carboxamide [RHEA:20049]
  Cofactors: Mg(2+), Zn(2+)
  Location: Cytoplasm
  Function: Catalyzes the hydrolysis of the adenine ring of phosphoribosyl-AMP.
  Evidence for the pathway: by sequence model
Step 4 of 9: 1-(5-phosphoribosyl)-5-[(5-phosphoribosylamino)methylideneamino] imidazole-4-carboxamide isomerase, gene hisA (RD1_3560), UniProt Q162Q2, EC 5.3.1.16
  1-(5-phospho-beta-D-ribosyl)-5-[(5-phospho-beta-D-ribosylamino)methylideneamino]imidazole-4-carboxamide = 5-[(5-phospho-1-deoxy-D-ribulos-1-ylimino)methylamino]-1-(5-phospho-beta-D-ribosyl)imidazole-4-carboxamide [RHEA:15469]
  Location: Cytoplasm
  Evidence for the pathway: by sequence model
Step 5 of 9: Imidazole glycerol phosphate synthase subunit HisF, gene hisF (RD1_3561), UniProt Q162Q1, EC 4.3.2.10
  5-[(5-phospho-1-deoxy-D-ribulos-1-ylimino)methylamino]-1-(5-phospho-beta-D-ribosyl)imidazole-4-carboxamide + L-glutamine = D-erythro-1-(imidazol-4-yl)glycerol 3-phosphate + 5-amino-1-(5-phospho-beta-D-ribosyl)imidazole-4-carboxamide + L-glutamate + H(+) [RHEA:24793]
  Location: Cytoplasm
  Function: IGPS catalyzes the conversion of PRFAR and glutamine to IGP, AICAR and glutamate. The HisF subunit catalyzes the cyclization activity that produces IGP and AICAR from PRFAR using the ammonia provided by the HisH subunit.
  Evidence for the pathway: by sequence model
Step 6 of 9: Imidazoleglycerol-phosphate dehydratase, gene hisB (RD1_3556), UniProt Q162Q6, EC 4.2.1.19
  D-erythro-1-(imidazol-4-yl)glycerol 3-phosphate = 3-(imidazol-4-yl)-2-oxopropyl phosphate + H2O [RHEA:11040]
  Location: Cytoplasm
  Evidence for the pathway: by sequence model
Step 7 of 9: Histidinol-phosphate aminotransferase, gene hisC (RD1_3388), UniProt Q163G3, EC 2.6.1.9
  L-histidinol phosphate + 2-oxoglutarate = 3-(imidazol-4-yl)-2-oxopropyl phosphate + L-glutamate [RHEA:23744]
  Cofactors: pyridoxal 5'-phosphate
  Evidence for the pathway: by sequence model

Pathway: L-histidine biosynthesis (amino-acid biosynthesis) in Roseobacter denitrificans (strain ATCC 33942 / OCh 114) (Erythrobacter sp. (strain OCh 114)) (Roseobacter denitrificans).
